Regulatory module: Module M19: response to osmotic stress
Species: Escherichia coli str. K-12 substr. MG1655
Database: Abasy Atlas
Enriched processes: response to osmotic stress (GO:0006970, q = 3.4e-05); glycine betaine biosynthetic process from choline (GO:0019285, q = 2.8e-10)
Method: natural decomposition of the regulatory network into locally independent modules

Genes:
- betA: choline dehydrogenase
- betB: BetB
- betI: BetI DNA-binding transcriptional repressor
- betT: choline:H+ symporter
